KgrD, RiPP Arginase (MITE MITE0000538; uniprot S1QYI7, genpept ESK61475.1)

Cofactors: Mn
Likely requires the full precursor peptide for substrate recognition and tailoring.

Reaction 1: other. Deguanidination of enteropeptin precursor peptide after action by KgrC
  CCC(C)C(NC(=O)C(CO)NC(=O)C1CCCN1C(=O)C1CCCN1C(=O)C1CSC(CCCNC(=N)N)(NC(=O)CNC(=O)C(CCCCN)NC(=O)C(CCSC)NC(=O)C(CO)NC(=O)C(CC(=O)O)NC(=O)C(NC(=O)C(NC(=O)C(CCC(=O)O)NC(=O)C(CO)NC(=O)C(NC(=O)C(CO)NC(=O)C(NC(=O)C2CCCN2C(=O)C(NC(=O)C(NC(=O)C(CCC(=O)O)NC(=O)C(CC(C)C)NC(=O)C(NC(=O)C(CCC(=O)O)NC(=O)C(NC(=O)C(CCCCN)NC(=O)C(CCCNC(=N)N)NC(=O)C(CCC(=O)O)NC(=O)C(CCSC)NC(=O)C(CCC(=O)O)NC(=O)C(CCC(=O)O)NC(=O)C(NC(=O)C(CCCCN)NC(=O)C(CCC(=O)O)NC(=O)C(NC(=O)C(CC(C)C)NC(=O)C(CCCCN)NC(=O)C(NC(=O)C(CCC(=O)O)NC(=O)C(CCC(=O)O)NC(=O)C(CC(C)C)NC(=O)C(C)NC(=O)C(NC(=O)C(CCC(=O)O)NC(=O)C(N)CCSC)C(C)O)C(C)CC)C(C)CC)C(C)C)C(C)O)C(C)CC)C(C)CC)C(C)C)C(C)O)C(C)C)C(C)CC)C(C)C)C(=O)N1)C(=O)NC(CO)C(=O)NCC(=O)NC(CC(C)C)C(=O)NC(C(=O)NC(CCC(=O)O)C(=O)NC(C(=O)NC(CCC(=O)O)C(=O)NC(CCC(N)=O)C(=O)NC(CC(=O)O)C(=O)NC(CC(C)C)C(=O)O)C(C)CC)C(C)C => CCC(C)C(NC(=O)C(CO)NC(=O)C1CCCN1C(=O)C1CCCN1C(=O)C1CSC(CCCN)(NC(=O)CNC(=O)C(CCCCN)NC(=O)C(CCSC)NC(=O)C(CO)NC(=O)C(CC(=O)O)NC(=O)C(NC(=O)C(NC(=O)C(CCC(=O)O)NC(=O)C(CO)NC(=O)C(NC(=O)C(CO)NC(=O)C(NC(=O)C2CCCN2C(=O)C(NC(=O)C(NC(=O)C(CCC(=O)O)NC(=O)C(CC(C)C)NC(=O)C(NC(=O)C(CCC(=O)O)NC(=O)C(NC(=O)C(CCCCN)NC(=O)C(CCCNC(=N)N)NC(=O)C(CCC(=O)O)NC(=O)C(CCSC)NC(=O)C(CCC(=O)O)NC(=O)C(CCC(=O)O)NC(=O)C(NC(=O)C(CCCCN)NC(=O)C(CCC(=O)O)NC(=O)C(NC(=O)C(CC(C)C)NC(=O)C(CCCCN)NC(=O)C(NC(=O)C(CCC(=O)O)NC(=O)C(CCC(=O)O)NC(=O)C(CC(C)C)NC(=O)C(C)NC(=O)C(NC(=O)C(CCC(=O)O)NC(=O)C(N)CCSC)C(C)O)C(C)CC)C(C)CC)C(C)C)C(C)O)C(C)CC)C(C)CC)C(C)C)C(C)O)C(C)C)C(C)CC)C(C)C)C(=O)N1)C(=O)NC(CO)C(=O)NCC(=O)NC(CC(C)C)C(=O)NC(C(=O)NC(CCC(=O)O)C(=O)NC(C(=O)NC(CCC(=O)O)C(=O)NC(CCC(N)=O)C(=O)NC(CC(=O)O)C(=O)NC(CC(C)C)C(=O)O)C(C)CC)C(C)C (Deguanidination of enteropeptin precursor peptide ) [intermediate]
  reaction SMARTS: [#6:1]-[#6:2]-[#6:3](-[#6:435])-[#6:4](-[#7:84]-[#6:85](=[#8:434])-[#6:86](-[#6:432]-[#8:433])-[#7:87]-[#6:88](=[#8:431])-[#6:89]1-[#6:430]-[#6:429]-[#6:428]-[#7:90]-1-[#6:91](=[#8:427])-[#6:92]1-[#6:426]-[#6:425]-[#6:424]-[#7:93]-1-[#6:94](=[#8:423])-[#6:95]1-[#6:422]-[#16:421]-[#6:99](-[#6:417]-[#6:418]-[#6:419]-[#7:420]-[#6](=[#7])-[#7])(-[#7:100]-[#6:101](=[#8:416])-[#6:102]-[#7:103]-[#6:104](=[#8:415])-[#6:105](-[#6:410]-[#6:411]-[#6:412]-[#6:413]-[#7:414])-[#7:106]-[#6:107](=[#8:409])-[#6:108](-[#6:405]-[#6:406]-[#16:407]-[#6:408])-[#7:109]-[#6:110](=[#8:404])-[#6:111](-[#6:402]-[#8:403])-[#7:112]-[#6:113](=[#8:401])-[#6:114](-[#6:397]-[#6:398](=[#8:400])-[#8:399])-[#7:115]-[#6:116](=[#8:396])-[#6:117](-[#7:121]-[#6:122](=[#8:395])-[#6:123](-[#7:128]-[#6:129](=[#8:394])-[#6:130](-[#6:389]-[#6:390]-[#6:391](=[#8:393])-[#8:392])-[#7:131]-[#6:132](=[#8:388])-[#6:133](-[#6:386]-[#8:387])-[#7:134]-[#6:135](=[#8:385])-[#6:136](-[#7:140]-[#6:141](=[#8:384])-[#6:142](-[#6:382]-[#8:383])-[#7:143]-[#6:144](=[#8:381])-[#6:145](-[#7:149]-[#6:150](=[#8:380])-[#6:151]2-[#6:379]-[#6:378]-[#6:377]-[#7:152]-2-[#6:153](=[#8:376])-[#6:154](-[#7:158]-[#6:159](=[#8:375])-[#6:160](-[#7:165]-[#6:166](=[#8:374])-[#6:167](-[#6:369]-[#6:370]-[#6:371](=[#8:373])-[#8:372])-[#7:168]-[#6:169](=[#8:368])-[#6:170](-[#6:364]-[#6:365](-[#6:367])-[#6:366])-[#7:171]-[#6:172](=[#8:363])-[#6:173](-[#7:178]-[#6:179](=[#8:362])-[#6:180](-[#6:357]-[#6:358]-[#6:359](=[#8:361])-[#8:360])-[#7:181]-[#6:182](=[#8:356])-[#6:183](-[#7:187]-[#6:188](=[#8:355])-[#6:189](-[#6:350]-[#6:351]-[#6:352]-[#6:353]-[#7:354])-[#7:190]-[#6:191](=[#8:349])-[#6:192](-[#6:342]-[#6:343]-[#6:344]-[#7:345]-[#6:346](=[#7:348])-[#7:347])-[#7:193]-[#6:194](=[#8:341])-[#6:195](-[#6:336]-[#6:337]-[#6:338](=[#8:340])-[#8:339])-[#7:196]-[#6:197](=[#8:335])-[#6:198](-[#6:331]-[#6:332]-[#16:333]-[#6:334])-[#7:199]-[#6:200](=[#8:330])-[#6:201](-[#6:325]-[#6:326]-[#6:327](=[#8:329])-[#8:328])-[#7:202]-[#6:203](=[#8:324])-[#6:204](-[#6:319]-[#6:320]-[#6:321](=[#8:323])-[#8:322])-[#7:205]-[#6:206](=[#8:318])-[#6:207](-[#7:211]-[#6:212](=[#8:317])-[#6:213](-[#6:312]-[#6:313]-[#6:314]-[#6:315]-[#7:316])-[#7:214]-[#6:215](=[#8:311])-[#6:216](-[#6:306]-[#6:307]-[#6:308](=[#8:310])-[#8:309])-[#7:217]-[#6:218](=[#8:305])-[#6:219](-[#7:224]-[#6:225](=[#8:304])-[#6:226](-[#6:300]-[#6:301](-[#6:303])-[#6:302])-[#7:227]-[#6:228](=[#8:299])-[#6:229](-[#6:294]-[#6:295]-[#6:296]-[#6:297]-[#7:298])-[#7:230]-[#6:231](=[#8:293])-[#6:232](-[#7:237]-[#6:238](=[#8:292])-[#6:239](-[#6:287]-[#6:288]-[#6:289](=[#8:291])-[#8:290])-[#7:240]-[#6:241](=[#8:286])-[#6:242](-[#6:281]-[#6:282]-[#6:283](=[#8:285])-[#8:284])-[#7:243]-[#6:244](=[#8:280])-[#6:245](-[#6:276]-[#6:277](-[#6:279])-[#6:278])-[#7:246]-[#6:247](=[#8:275])-[#6:248](-[#6:274])-[#7:249]-[#6:250](=[#8:273])-[#6:251](-[#7:255]-[#6:256](=[#8:272])-[#6:257](-[#6:267]-[#6:268]-[#6:269](=[#8:271])-[#8:270])-[#7:258]-[#6:259](=[#8:266])-[#6:260](-[#7:265])-[#6:261]-[#6:262]-[#16:263]-[#6:264])-[#6:252](-[#6:254])-[#8:253])-[#6:233](-[#6:236])-[#6:234]-[#6:235])-[#6:220](-[#6:223])-[#6:221]-[#6:222])-[#6:208](-[#6:210])-[#6:209])-[#6:184](-[#6:186])-[#8:185])-[#6:174](-[#6:177])-[#6:175]-[#6:176])-[#6:161](-[#6:164])-[#6:162]-[#6:163])-[#6:155](-[#6:157])-[#6:156])-[#6:146](-[#6:148])-[#8:147])-[#6:137](-[#6:139])-[#6:138])-[#6:124](-[#6:127])-[#6:125]-[#6:126])-[#6:118](-[#6:120])-[#6:119])-[#6:97](=[#8:98])-[#7:96]-1)-[#6:5](=[#8:83])-[#7:6]-[#6:7](-[#6:81]-[#8:82])-[#6:8](=[#8:80])-[#7:9]-[#6:10]-[#6:11](=[#8:79])-[#7:12]-[#6:13](-[#6:75]-[#6:76](-[#6:78])-[#6:77])-[#6:14](=[#8:74])-[#7:15]-[#6:16](-[#6:20](=[#8:73])-[#7:21]-[#6:22](-[#6:68]-[#6:69]-[#6:70](=[#8:72])-[#8:71])-[#6:23](=[#8:67])-[#7:24]-[#6:25](-[#6:30](=[#8:66])-[#7:31]-[#6:32](-[#6:61]-[#6:62]-[#6:63](=[#8:65])-[#8:64])-[#6:33](=[#8:60])-[#7:34]-[#6:35](-[#6:55]-[#6:56]-[#6:57](-[#7:59])=[#8:58])-[#6:36](=[#8:54])-[#7:37]-[#6:38](-[#6:50]-[#6:51](=[#8:53])-[#8:52])-[#6:39](=[#8:49])-[#7:40]-[#6:41](-[#6:45]-[#6:46](-[#6:48])-[#6:47])-[#6:42](=[#8:44])-[#8:43])-[#6:26](-[#6:29])-[#6:27]-[#6:28])-[#6:17](-[#6:19])-[#6:18]>>[#6:1]-[#6:2]-[#6:3](-[#6:435])-[#6:4](-[#7:84]-[#6:85](=[#8:434])-[#6:86](-[#6:432]-[#8:433])-[#7:87]-[#6:88](=[#8:431])-[#6:89]1-[#6:430]-[#6:429]-[#6:428]-[#7:90]-1-[#6:91](=[#8:427])-[#6:92]1-[#6:426]-[#6:425]-[#6:424]-[#7:93]-1-[#6:94](=[#8:423])-[#6:95]1-[#6:422]-[#16:421]-[#6:99](-[#6:417]-[#6:418]-[#6:419]-[#7:420])(-[#7:100]-[#6:101](=[#8:416])-[#6:102]-[#7:103]-[#6:104](=[#8:415])-[#6:105](-[#6:410]-[#6:411]-[#6:412]-[#6:413]-[#7:414])-[#7:106]-[#6:107](=[#8:409])-[#6:108](-[#6:405]-[#6:406]-[#16:407]-[#6:408])-[#7:109]-[#6:110](=[#8:404])-[#6:111](-[#6:402]-[#8:403])-[#7:112]-[#6:113](=[#8:401])-[#6:114](-[#6:397]-[#6:398](=[#8:400])-[#8:399])-[#7:115]-[#6:116](=[#8:396])-[#6:117](-[#7:121]-[#6:122](=[#8:395])-[#6:123](-[#7:128]-[#6:129](=[#8:394])-[#6:130](-[#6:389]-[#6:390]-[#6:391](=[#8:393])-[#8:392])-[#7:131]-[#6:132](=[#8:388])-[#6:133](-[#6:386]-[#8:387])-[#7:134]-[#6:135](=[#8:385])-[#6:136](-[#7:140]-[#6:141](=[#8:384])-[#6:142](-[#6:382]-[#8:383])-[#7:143]-[#6:144](=[#8:381])-[#6:145](-[#7:149]-[#6:150](=[#8:380])-[#6:151]2-[#6:379]-[#6:378]-[#6:377]-[#7:152]-2-[#6:153](=[#8:376])-[#6:154](-[#7:158]-[#6:159](=[#8:375])-[#6:160](-[#7:165]-[#6:166](=[#8:374])-[#6:167](-[#6:369]-[#6:370]-[#6:371](=[#8:373])-[#8:372])-[#7:168]-[#6:169](=[#8:368])-[#6:170](-[#6:364]-[#6:365](-[#6:366])-[#6:367])-[#7:171]-[#6:172](=[#8:363])-[#6:173](-[#7:178]-[#6:179](=[#8:362])-[#6:180](-[#6:357]-[#6:358]-[#6:359](=[#8:361])-[#8:360])-[#7:181]-[#6:182](=[#8:356])-[#6:183](-[#7:187]-[#6:188](=[#8:355])-[#6:189](-[#6:350]-[#6:351]-[#6:352]-[#6:353]-[#7:354])-[#7:190]-[#6:191](=[#8:349])-[#6:192](-[#6:342]-[#6:343]-[#6:344]-[#7:345]-[#6:346](=[#7:348])-[#7:347])-[#7:193]-[#6:194](=[#8:341])-[#6:195](-[#6:336]-[#6:337]-[#6:338](=[#8:340])-[#8:339])-[#7:196]-[#6:197](=[#8:335])-[#6:198](-[#6:331]-[#6:332]-[#16:333]-[#6:334])-[#7:199]-[#6:200](=[#8:330])-[#6:201](-[#6:325]-[#6:326]-[#6:327](=[#8:329])-[#8:328])-[#7:202]-[#6:203](=[#8:324])-[#6:204](-[#6:319]-[#6:320]-[#6:321](=[#8:323])-[#8:322])-[#7:205]-[#6:206](=[#8:318])-[#6:207](-[#7:211]-[#6:212](=[#8:317])-[#6:213](-[#6:312]-[#6:313]-[#6:314]-[#6:315]-[#7:316])-[#7:214]-[#6:215](=[#8:311])-[#6:216](-[#6:306]-[#6:307]-[#6:308](=[#8:310])-[#8:309])-[#7:217]-[#6:218](=[#8:305])-[#6:219](-[#7:224]-[#6:225](=[#8:304])-[#6:226](-[#6:300]-[#6:301](-[#6:302])-[#6:303])-[#7:227]-[#6:228](=[#8:299])-[#6:229](-[#6:294]-[#6:295]-[#6:296]-[#6:297]-[#7:298])-[#7:230]-[#6:231](=[#8:293])-[#6:232](-[#7:237]-[#6:238](=[#8:292])-[#6:239](-[#6:287]-[#6:288]-[#6:289](=[#8:291])-[#8:290])-[#7:240]-[#6:241](=[#8:286])-[#6:242](-[#6:281]-[#6:282]-[#6:283](=[#8:285])-[#8:284])-[#7:243]-[#6:244](=[#8:280])-[#6:245](-[#6:276]-[#6:277](-[#6:278])-[#6:279])-[#7:246]-[#6:247](=[#8:275])-[#6:248](-[#6:274])-[#7:249]-[#6:250](=[#8:273])-[#6:251](-[#7:255]-[#6:256](=[#8:272])-[#6:257](-[#6:267]-[#6:268]-[#6:269](=[#8:271])-[#8:270])-[#7:258]-[#6:259](=[#8:266])-[#6:260](-[#7:265])-[#6:261]-[#6:262]-[#16:263]-[#6:264])-[#6:252](-[#6:254])-[#8:253])-[#6:233](-[#6:236])-[#6:234]-[#6:235])-[#6:220](-[#6:223])-[#6:221]-[#6:222])-[#6:208](-[#6:209])-[#6:210])-[#6:184](-[#6:186])-[#8:185])-[#6:174](-[#6:177])-[#6:175]-[#6:176])-[#6:161](-[#6:164])-[#6:162]-[#6:163])-[#6:155](-[#6:156])-[#6:157])-[#6:146](-[#6:148])-[#8:147])-[#6:137](-[#6:138])-[#6:139])-[#6:124](-[#6:127])-[#6:125]-[#6:126])-[#6:118](-[#6:119])-[#6:120])-[#6:97](=[#8:98])-[#7:96]-1)-[#6:5](=[#8:83])-[#7:6]-[#6:7](-[#6:81]-[#8:82])-[#6:8](=[#8:80])-[#7:9]-[#6:10]-[#6:11](=[#8:79])-[#7:12]-[#6:13](-[#6:75]-[#6:76](-[#6:77])-[#6:78])-[#6:14](=[#8:74])-[#7:15]-[#6:16](-[#6:20](=[#8:73])-[#7:21]-[#6:22](-[#6:68]-[#6:69]-[#6:70](=[#8:72])-[#8:71])-[#6:23](=[#8:67])-[#7:24]-[#6:25](-[#6:30](=[#8:66])-[#7:31]-[#6:32](-[#6:61]-[#6:62]-[#6:63](=[#8:65])-[#8:64])-[#6:33](=[#8:60])-[#7:34]-[#6:35](-[#6:55]-[#6:56]-[#6:57](-[#7:59])=[#8:58])-[#6:36](=[#8:54])-[#7:37]-[#6:38](-[#6:50]-[#6:51](=[#8:53])-[#8:52])-[#6:39](=[#8:49])-[#7:40]-[#6:41](-[#6:45]-[#6:46](-[#6:47])-[#6:48])-[#6:42](=[#8:44])-[#8:43])-[#6:26](-[#6:29])-[#6:27]-[#6:28])-[#6:17](-[#6:18])-[#6:19]
  evidence: Heterologous expression; doi:10.1038/s41557-022-01063-3

References: doi:10.1038/s41557-022-01063-3